# Phosphatidylglycerophosphatase A (pgpA)

Organism: Pseudomonas aeruginosa PAO1
Location: Cell inner membrane; Multi-pass membrane protein
General function: Involved in phosphatidylglycerophosphatase activity
Specific function: One of the three phospholipid phosphatases, specifically hydrolyzes phosphatidylglycerophosphate

## Reactions
PGP(18:1(11Z)/16:0) + Water => PG(18:1(11Z)/16:0) + Phosphate
PGP(18:1(11Z)/16:1(9Z)) + Water => PG(18:1(11Z)/16:1(9Z)) + Phosphate
2 PGP(19:iso/14:0(3-OH)) + Water => 2 PG(19:iso/14:0(3-OH)) + Phosphate
an L-1-phosphatidylglycerol-phosphate + Water <=> an L-1-phosphatidyl-glycerol + Phosphate

## Metabolites
Carbon dioxide; Hydrogen ion; Inorganic phosphate; PE(16:1(9Z)/18:1(9Z)); PE(17:0cycw7c/14:0); PG(10:0(3-OH)/10:0(3-OH)); PG(10:0(3-OH)/10:0); PG(10:0(3-OH)/12:0(3-OH)); PG(10:0(3-OH)/12:0); PG(10:0(3-OH)/14:0(3-OH)); PG(10:0(3-OH)/14:0); PG(10:0(3-OH)/15:0); PG(10:0(3-OH)/15:0cyclo); PG(10:0(3-OH)/16:0); PG(10:0(3-OH)/16:1(9Z)); PG(10:0(3-OH)/17:0cycw7c); PG(10:0(3-OH)/18:1(9Z)); PG(10:0(3-OH)/19:0cycv8c); PG(10:0(3-OH)/19:iso); PG(10:0/10:0(3-OH)); PG(10:0/10:0); PG(10:0/12:0(3-OH)); PG(10:0/14:0(3-OH)); PG(10:0/19:iso); PG(12:0(3-OH)/10:0(3-OH)); PG(12:0(3-OH)/10:0); PG(12:0(3-OH)/12:0(3-OH)); PG(12:0(3-OH)/12:0); PG(12:0(3-OH)/14:0(3-OH)); PG(12:0(3-OH)/14:0); PG(12:0(3-OH)/15:0); PG(12:0(3-OH)/15:0cyclo); PG(12:0(3-OH)/16:0); PG(12:0(3-OH)/16:1(9Z)); PG(12:0(3-OH)/17:0cycw7c); PG(12:0(3-OH)/18:1(9Z)); PG(12:0(3-OH)/19:0cycv8c); PG(12:0(3-OH)/19:iso); PG(12:0/10:0(3-OH)); PG(12:0/12:0(3-OH)); PG(12:0/12:0); PG(12:0/14:0(3-OH)); PG(12:0/19:iso); PG(14:0(3-OH)/10:0(3-OH)); PG(14:0(3-OH)/10:0); PG(14:0(3-OH)/12:0(3-OH)); PG(14:0(3-OH)/12:0); PG(14:0(3-OH)/14:0(3-OH)); PG(14:0(3-OH)/14:0); PG(14:0(3-OH)/15:0); PG(14:0(3-OH)/15:0cyclo); PG(14:0(3-OH)/16:0); PG(14:0(3-OH)/16:1(9Z)); PG(14:0(3-OH)/17:0cycw7c); PG(14:0(3-OH)/18:1(9Z)); PG(14:0(3-OH)/19:0cycv8c); PG(14:0(3-OH)/19:iso); PG(14:0/10:0(3-OH)); PG(14:0/12:0(3-OH)); PG(14:0/14:0(3-OH)); PG(14:0/14:0); PG(14:0/15:0cyclo); PG(14:0/16:0); PG(14:0/16:1(9Z)); PG(14:0/17:0); PG(14:0/17:0cycw7c); PG(14:0/18:1(11Z)); PG(14:0/18:1(9Z)); PG(14:0/19:0); PG(14:0/19:0cycv8c); PG(14:0/19:iso); PG(14:1(7Z)/14:1(7Z)); PG(15:0/10:0(3-OH)); PG(15:0/12:0(3-OH)); PG(15:0/14:0(3-OH)); PG(15:0/16:1); PG(15:0/17:0cycw7c); PG(15:0/19:iso); PG(15:0cyclo/10:0(3-OH)); PG(15:0cyclo/12:0(3-OH)); PG(15:0cyclo/14:0(3-OH)); PG(15:0cyclo/14:0); PG(15:0cyclo/15:0cyclo); PG(15:0cyclo/16:0); PG(15:0cyclo/17:0cycw7c); PG(15:0cyclo/19:0cycv8c); PG(15:0cyclo/19:iso); PG(16:0/10:0(3-OH)); PG(16:0/12:0(3-OH)); PG(16:0/14:0(3-OH)); PG(16:0/14:0); PG(16:0/15:0); PG(16:0/16:0); PG(16:0/16:1(9Z)); PG(16:0/17:0); PG(16:0/17:0cycw7c); PG(16:0/18:0); PG(16:0/18:1(11Z)); PG(16:0/18:1(9Z)); PG(16:0/19:0); PG(16:0/19:0cycw8c); PG(16:0/19:1(9Z)); PG(16:0/19:iso); PG(16:1(9Z)/10:0(3-OH)); PG(16:1(9Z)/12:0(3-OH)); PG(16:1(9Z)/12:0); PG(16:1(9Z)/14:0(3-OH)); PG(16:1(9Z)/14:0); PG(16:1(9Z)/15:0); PG(16:1(9Z)/16:0); PG(16:1(9Z)/16:1(9Z)); PG(16:1(9Z)/17:0cycw7c); PG(16:1(9Z)/18:1(11Z)); PG(16:1(9Z)/18:1(9Z)); PG(16:1(9Z)/19:0); PG(16:1(9Z)/19:0cycv8c); PG(16:1(9Z)/19:iso); PG(17:0/14:0); PG(17:0/16:0); PG(17:0/16:1(9Z)); PG(17:0/17:0); PG(17:0/18:1(11Z)); PG(17:0/19:0); PG(17:0cycw7c/10:0(3-OH)); PG(17:0cycw7c/12:0(3-OH)); PG(17:0cycw7c/14:0(3-OH)); PG(17:0cycw7c/14:0); PG(17:0cycw7c/16:0); PG(17:0cycw7c/16:1(9Z)); PG(17:0cycw7c/17:0cycw7c); PG(17:0cycw7c/18:1(9Z)); PG(17:0cycw7c/19:0cycv8c); PG(17:0cycw7c/19:iso); PG(18:0/12:0); PG(18:0/18:0); PG(18:0/18:1(9Z)); PG(18:1(11Z)/14:0); PG(18:1(11Z)/16:0); PG(18:1(11Z)/16:1(9Z)); PG(18:1(11Z)/17:0); PG(18:1(11Z)/18:1(11Z)); PG(18:1(11Z)/18:1(9Z)); PG(18:1(11Z)/19:0); PG(18:1(9Z)/10:0(3-OH)); PG(18:1(9Z)/12:0(3-OH)); PG(18:1(9Z)/12:0); PG(18:1(9Z)/14:0(3-OH)); PG(18:1(9Z)/14:0); PG(18:1(9Z)/15:0); PG(18:1(9Z)/15:0cyclo); PG(18:1(9Z)/16:0); PG(18:1(9Z)/16:1(9Z)); PG(18:1(9Z)/17:0cycw7c); PG(18:1(9Z)/18:1(11Z)); PG(18:1(9Z)/18:1(9Z)); PG(18:1(9Z)/19:0cycv8c); PG(18:1(9Z)/19:iso); PG(18:2(9Z,12Z)/18:2(9Z,12Z)); PG(19:0/14:0); PG(19:0/16:0); PG(19:0/16:1(9Z)); PG(19:0/17:0); PG(19:0/18:1(11Z)); PG(19:0/19:0); PG(19:0cycv8c/10:0(3-OH)); PG(19:0cycv8c/12:0(3-OH)); PG(19:0cycv8c/14:0(3-OH)); PG(19:0cycv8c/14:0); PG(19:0cycv8c/15:0cyclo); PG(19:0cycv8c/16:0); PG(19:0cycv8c/16:1(9Z)); PG(19:0cycv8c/17:0cycw7c); PG(19:0cycv8c/18:1(9Z))